Melibiose
Mus musculus, Comparative Toxicogenomics Database, MeSH D008553

Melibiose results in increased expression of mRNA:
- Bag3, Hspb8, Map1lc3b, Sqstm1, Zkscan3 (PMID 30335591)

Melibiose affects the localization of protein:
- Tfeb (PMID 30335591)

Interactions in context:
- Cyclosporine inhibits the reaction [Melibiose affects the localization of TFEB protein] (PMID 30335591)
